ORC3 (SGD:S000003927)
GO-CAM causal activity model. Organism: Saccharomyces cerevisiae S288C.

Annotated activities:
- ORC3 has DNA replication origin binding [direct assay: PMID 16824194]
- ORC3 has chromatin binding [direct assay: PMID 10783164]
- ORC3 acts in pre-replicative complex assembly involved in nuclear cell cycle DNA replication [direct assay: PMID 16824194]
- ORC3 acts in silent mating-type cassette heterochromatin formation [direct assay: PMID 12897051]
- ORC3 acts in DNA replication initiation [mutant phenotype: PMID 16716188]
Other statements:
- ORC3 (part of DNA replication preinitiation complex) [direct assay: PMID 9554851]
- ORC3 (part of nuclear origin of replication recognition complex) [direct assay: PMID 9372948]
- ORC3 (part of nuclear pre-replicative complex) [direct assay: PMID 9335335]